KRT10: pathway-derived functional interactions
Reactome functional interaction network. Organism: Homo sapiens.

- KRT10 is functionally linked, without direction, to [same complex, shared input] KRT1, KRT2, KRT3, KRT4, KRT5, KRT6A, KRT6B, KRT6C, KRT7, KRT71, KRT72, KRT73, KRT74, KRT75, KRT76, KRT77, KRT78, KRT79, KRT8, KRT80, KRT81, KRT82, KRT83, KRT84, KRT85, KRT86.